# tra1 regulon

Organism: Schizosaccharomyces pombe
Source: Gene Ontology annotations (PomBase)

Repressed targets (2):
- mei2 (SPAC27D7.03c), RNA-binding protein Mei2: target of negative regulation of transcription by RNA polymerase II, mutant phenotype, PMID 21642955
- ste11 (SPBC32C12.02), DNA-binding transcription factor Ste11: target of negative regulation of transcription by RNA polymerase II, mutant phenotype, PMID 21642955

Regulator gene: SPBP16F5.03c, SAGA complex, phosphatidylinositol pseudokinase subunit Tra1
